1-deoxy-D-xylulose 5-phosphate biosynthesis in Bartonella tribocorum (strain DSM 28219 / CCUG 45778 / CIP 105476 / IBS 506)

Class: Metabolic intermediate biosynthesis

Sub-pathway: 1-deoxy-D-xylulose 5-phosphate from D-glyceraldehyde 3-phosphate and pyruvate
Step 1 of 1: 1-deoxy-D-xylulose-5-phosphate synthase, gene dxs (BT_0649), UniProt A9IQP2, EC 2.2.1.7
  D-glyceraldehyde 3-phosphate + pyruvate + H(+) = 1-deoxy-D-xylulose 5-phosphate + CO2 [RHEA:12605]
  Cofactors: Mg(2+), thiamine diphosphate
  Evidence for the pathway: by sequence model
